cyclobis-(1→6)-α-nigerosyl biosynthesis

Organisms with evidence: not recorded in this copy
Source: MetaCyc
The source copy stores no step order; order and directions below are inferred from shared metabolites.

Identifier: PWY-8317
Synonyms: cyclobis-(1→6)-α-nigerosyl biosynthesis
Pathway class: Oligosaccharide Biosynthesis
Expected taxonomic range: Bacteria

Reactions in order:
1. 2 maltotetraose => alpha-isomaltosyl-(1->4)-maltotriose + maltotriose (EC 2.4.1.24; RXN-22634)
   enzyme: 1,4-alpha-glucan 6-alpha-glucosyltransferase, gene not recorded
2. 2 alpha-isomaltosyl-(1->4)-maltotriose => alpha-isomaltosyl-(1->3)-alpha-isomaltosyl-(1->4)-maltotriose + maltotriose (EC 2.4.1.387; RXN-22635)
   enzyme: 3-alpha-isomaltosyltransferase, gene not recorded
3. alpha-isomaltosyl-(1->3)-alpha-isomaltosyl-(1->4)-maltotriose => cyclobis-(1→6)-α-nigerosyl + maltotriose (EC 2.4.1.387; RXN-22636)
   enzyme: 3-alpha-isomaltosyltransferase, gene not recorded
